RHEA:50004: tetracycline 11a-monooxygenase

Enzyme classification: EC 1.14.13.231, tetracycline 11a-monooxygenase
Equation: tetracycline + NADPH + O2 + H(+) = 11a-hydroxytetracycline + NADP(+) + H2O
Left side:
- tetracycline [tetracycline zwitterion]: CHEBI:77932; formula C22H24N2O8, charge 0; SMILES C[NH+](C)[C@@H]1C([O-])=C(C(N)=O)C(=O)[C@@]2(O)C(O)=C3C(=O)c4c(O)cccc4[C@@](C)(O)[C@H]3C[C@@H]12
- NADPH [NADPH(4−)]: CHEBI:57783; formula C21H26N7O17P3, charge -4; SMILES NC(=O)C1=CN([C@@H]2O[C@H](COP(=O)([O-])OP(=O)([O-])OC[C@H]3O[C@@H](n4cnc5c(N)ncnc54)[C@H](OP(=O)([O-])[O-])[C@@H]3O)[C@@H](O)[C@H]2O)C=CC1
- O2 [dioxygen]: CHEBI:15379; formula O2, charge 0; SMILES O=O
- H(+) [hydron]: CHEBI:15378; formula H, charge 1; SMILES [H+]
Right side:
- 11a-hydroxytetracycline [11a-hydroxytetracycline zwitterion]: CHEBI:132727; formula C22H24N2O9, charge 0; SMILES C[NH+](C)[C@@H]1C([O-])=C(C(N)=O)C(=O)[C@@]2(O)C(=O)[C@@]3(O)C(=O)c4c(O)cccc4[C@@](C)(O)[C@H]3C[C@@H]12
- NADP(+) [NADP(3−)]: CHEBI:58349; formula C21H25N7O17P3, charge -3; SMILES NC(=O)c1ccc[n+]([C@@H]2O[C@H](COP(=O)([O-])OP(=O)([O-])OC[C@H]3O[C@@H](n4cnc5c(N)ncnc54)[C@H](OP(=O)([O-])[O-])[C@@H]3O)[C@@H](O)[C@H]2O)c1
- H2O [water]: CHEBI:15377; formula H2O, charge 0; SMILES O
Reaction SMILES (left to right): [H][C@]12C[C@@]3([H])[C@H]([NH+](C)C)C([O-])=C(C(N)=O)C(=O)[C@@]3(O)/C(O)=C\1C(=O)C1=C(O)C=CC=C1[C@@]2(C)O.NC(=O)C1=CN([C@@H]2O[C@H](COP(=O)([O-])OP(=O)([O-])OC[C@H]3O[C@@H](N4C=NC5=C4N=CN=C5N)[C@H](OP(=O)([O-])[O-])[C@@H]3O)[C@@H](O)[C@H]2O)C=CC1.O=O.[H+]>>[H][C@]12C[C@@]3([H])[C@H]([NH+](C)C)C([O-])=C(C(N)=O)C(=O)[C@@]3(O)C(=O)[C@@]1(O)C(=O)C1=C(O)C=CC=C1[C@@]2(C)O.NC(=O)C1=CC=C[N+]([C@@H]2O[C@H](COP(=O)([O-])OP(=O)([O-])OC[C@H]3O[C@@H](N4C=NC5=C4N=CN=C5N)[C@H](OP(=O)([O-])[O-])[C@@H]3O)[C@@H](O)[C@H]2O)=C1.[H]O[H]
Status: approved, chemically balanced.
Cross-references: MetaCyc RXN-17967; KEGG R11449
Specific form of: a tetracycline + NADPH + O2 + H(+) = an 11a-hydroxytetracycline + NADP(+) + H2O (RHEA:61444)

Enzymes curated in Swiss-Prot (4 proteins, 4 organisms):
- Bacteroides fragilis: tetX, Flavin-dependent monooxygenase (Q01911; curator inference; PMID:2644186)
- Bacteroides thetaiotaomicron: tetX2, Flavin-dependent monooxygenase (Q93L51; curator inference; PMID:15452119, PMID:26097034)
- Mycobacteroides abscessus (strain ATCC 19977 / DSM 44196 / CCUG 20993 / CIP 104536 / JCM 13569 / NCTC 13031 / TMC 1543 / L948) (Mycobacterium abscessus): tetX, Flavin-dependent monooxygenase (B1MM05; curator inference; PMID:29632012)
- Sphingobacterium sp. (strain PM2-P1-29): tet(X), Flavin-dependent monooxygenase (Q06DK7; curator inference; PMID:26038239)

Literature: PMID:21402075, PMID:16128584, PMID:15452119
